ATRX: innate immunity interactions
Curated in InnateDB. Organism: Homo sapiens.

ATRX physically interacts with NEK1 (physical interaction). two hybrid, PMID 14690447